BAY 11-7085
Mus musculus, Comparative Toxicogenomics Database, MeSH C416282

Interactions in context:
- BAY 11-7085 inhibits the reaction [Toluene 2,4-Diisocyanate results in increased expression of CCL11 protein] (PMID 17015710)
- BAY 11-7085 inhibits the reaction [Palmitates results in increased secretion of CCL2 protein] (PMID 18303122)
- BAY 11-7085 inhibits the reaction [Toluene 2,4-Diisocyanate results in increased expression of CCL5 protein] (PMID 17015710)
- BAY 11-7085 inhibits the reaction [T-2 Toxin results in increased expression of EPAS1 mRNA] (PMID 22800716)
- BAY 11-7085 inhibits the reaction [T-2 Toxin results in increased expression of EPAS1 protein] (PMID 22800716)
- BAY 11-7085 inhibits the reaction [Vitamin A results in increased expression of HOXA1] (PMID 26820057)
- BAY 11-7085 inhibits the reaction [Toluene 2,4-Diisocyanate results in increased expression of ICAM1 protein] (PMID 17015710)
- BAY 11-7085 inhibits the reaction [Toluene 2,4-Diisocyanate results in increased expression of IL13 protein] (PMID 17015710)
- BAY 11-7085 inhibits the reaction [Toluene 2,4-Diisocyanate results in increased expression of IL17A protein] (PMID 17982072)
- BAY 11-7085 inhibits the reaction [Particulate Matter results in increased expression of IL1B mRNA] (PMID 27393915)
- BAY 11-7085 inhibits the reaction [Toluene 2,4-Diisocyanate results in increased expression of IL4 protein] (PMID 17015710)
- BAY 11-7085 inhibits the reaction [Toluene 2,4-Diisocyanate results in increased expression of IL5 protein] (PMID 17015710)
- BAY 11-7085 inhibits the reaction [cobaltous chloride results in increased expression of IL6 protein] (PMID 22472292)
- BAY 11-7085 inhibits the reaction [T-2 Toxin results in decreased expression of and results in increased degradation of NFKBIA protein] (PMID 22800716)
- BAY 11-7085 inhibits the reaction [Particulate Matter results in increased expression of PTGS2 mRNA] (PMID 27393915)
- BAY 11-7085 inhibits the reaction [Toluene 2,4-Diisocyanate results in increased expression of TGFB1 protein] (PMID 17015710)
- BAY 11-7085 inhibits the reaction [cobaltous chloride results in increased expression of TNF protein] (PMID 22472292)
- BAY 11-7085 inhibits the reaction [Toluene 2,4-Diisocyanate results in increased expression of VCAM1 protein] (PMID 17015710)

Effects on cell and tissue processes:
- BAY 11-7085 inhibits the reaction [Vitamin A results in increased positive regulation of retinoic acid receptor signaling pathway], in Embryo, Mammalian, Fibroblasts, Cell Line (PMID 26820057)
